EC 1.14.13.81: magnesium-protoporphyrin IX monomethyl ester (oxidative) cyclase (BRENDA) (part 1 of 3)
Synonyms: AcsF, AcsF protein, aerobic Mg-protoporphyrin IX monomethyl ester cyclase, ATZIP protein, BChE, BNZIP protein, CHL27, CHL27 protein, Crd1 protein, CSZIP protein, Cth1 protein, cyclase, magnesium protoporphyrin IX monomethyl ester, LCAA, magnesium protoporphyrin monomethylester oxidative cyclase, magnesium-protoporphyrin IX monomethyl ester (oxidative) cyclase, magnesium-protoporphyrin IX monomethyl ester cyclase, magnesium-protoporphyrin-IX monomethyl ester cyclase, magnesium-protoporphyrin-IX monomethyl ester oxidative cyclase, Mg protoporphyrin monomethylester cyclase, Mg-protoporphyrin IX monomethyl ester (oxidative) cyclase, Mg-protoporphyrin IX monomethyl ester cyclase, Mg-protoporphyrin IX monomethylester cyclase system, Mg-protoporphyrin monomethylester cyclase, MgPME cyclase, MPE cyclase system, MPE-cyclase, MPEC gene product, NTZIP protein, OSZIP protein, oxygen-dependent Mg-protoporphyrin IX monomethylester cyclase system, oxygen-independent Mg-protoporphyrin IX monomethylester cyclase system, PNZIP protein, RDZIP protein, SBZIP protein, SOZIP protein, TAZIP protein, TRZIP protein, Xantha-l
BRENDA pathways: chlorophyll metabolism
KEGG pathways: Biosynthesis of secondary metabolites; Porphyrin metabolism
MetaCyc pathways: 3,8-divinyl-chlorophyllide a biosynthesis I (aerobic, light-dependent); 3,8-divinyl-chlorophyllide a biosynthesis III (aerobic, light independent)

Protein:
- Chlamydomonas reinhardtii, Cucumis sativus, Rhodobacter capsulatus, Rosa davurica, Bradyrhizobium sp., Bradyrhizobium sp. BTAi1, Bradyrhizobium sp. ORS278, Cereibacter sphaeroides, Citromicrobium bathyomarinum, Citromicrobium bathyomarinum JL354, gammaproteobacteria, gammaproteobacteria HTCC2080, gammaproteobacteria NOR5-3, gammaproteobacteria NOR51-B, Limnohabitans sp., Limnohabitans sp. Rim28, Limnohabitans sp. Rim47, Methylobacterium radiotolerans, Methylobacterium sp., Methylobacterium sp. 4-46, Methylocella silvestris, Methylocella silvestris BL2, Rhodomicrobium vannielii, Rhodomicrobium vannielii ATCC 17100, Rhodopseudomonas palustris, Roseobacter litoralis, Roseobacter litoralis Och 149c, Roseovarius sp. TM1035, Sphingomonas sp., Synechocystis sp., Nicotiana tabacum, Oryza sativa [Bollivar 1996, Wong 1984, Fuesler 1984, Wong 1985, Gough 2007, Liu 2008, Boldareva-Nuianzina 2013, Hollingshead 2012, Albus 2012, Kong 2016]
- PCC6803; Synechocystis sp. [Bollivar 1996]
- cucumber; Cucumis sativus [Walker 1991, Liu 2008]
- cucumber, var. Beit Alpha; Cucumis sativus [Walker 1988, Whyte 1993]
- cv. Bonus; Hordeum vulgare [Bollivar 2014]
- cv. Zhongjiazao 17, grown in paddy fields during normal growing seasons at the China National Rice Research Institute, in Hangzhou, as well as in a growth chamber; Oryza sativa [Sheng 2017]
- gene bchE; Rhodospirillum rubrum [Gray 2007]
- gene xantha-1; Hordeum vulgare [Gadjieva 2005]
- rice; Oryza sativa [Liu 2008]
- tobacco; Nicotiana tabacum [Liu 2008]
- two acsF-like genes, sll1214 or chlAI and sll1874 orchlAII, and three bchE-like genes, slr0905, sll1242, and slr0309; Synechocystis sp. PCC 6803 [Minamizaki 2008]
- A0A0K1L5Y4; Phyllostachys edulis [Yang 2015]
- A0A5E8GWV2; Roseibium alexandrii, Roseibium alexandrii DFL-11 [Boldareva-Nuianzina 2013]
- A3VXW7; Roseovarius sp., Roseovarius sp. 217 [Boldareva-Nuianzina 2013]
- A3WHT4; Erythrobacter sp., Erythrobacter sp. NAP1 [Boldareva-Nuianzina 2013]
- A4EGS5; Roseobacter sp. CCS2 [Boldareva-Nuianzina 2013]
- A4EGS5, A6FPX8; Roseobacter sp. [Boldareva-Nuianzina 2013]
- A6FPX8; Roseobacter sp. AzwK-3b [Boldareva-Nuianzina 2013]
- acsF (A3V2J0); Yoonia vestfoldensis, Yoonia vestfoldensis SKA53 [Boldareva-Nuianzina 2013]
- acsF (A4ACN5); Congregibacter litoralis, Congregibacter litoralis KT71 [Boldareva-Nuianzina 2013]
- acsF (A8LQ37); Dinoroseobacter shibae, Dinoroseobacter shibae DFL 12 [Boldareva-Nuianzina 2013]
- acsF (A9DA86); Hoeflea phototrophica, Hoeflea phototrophica DFL-43 [Boldareva-Nuianzina 2013]
- acsF (A9WIR9) (green phototrophic bacterium); Chloroflexus aurantiacus, Chloroflexus aurantiacus J-10-fl [Tang 2009]
- acsF (B1ZBN5); Methylorubrum populi, Methylorubrum populi BJ001 [Boldareva-Nuianzina 2013]
- acsF (B6ITV8); Rhodospirillum centenum [Boldareva-Nuianzina 2013]
- acsF (C5AV79); Methylorubrum extorquens, Methylorubrum extorquens ATCC 14718 / DSM 1338 / JCM 2805 / NCIMB 9133 / AM1 [Boldareva-Nuianzina 2013]
- acsF (C8RYM0); Rhodobacter sp. [Boldareva-Nuianzina 2013]
- acsF (D9QPB7); Brevundimonas subvibrioides, Brevundimonas subvibrioides ATCC 15264 [Boldareva-Nuianzina 2013]
- acsF (F0IZP3); Acidiphilium multivorum, Acidiphilium multivorum AIU301 [Boldareva-Nuianzina 2013]
- acsF (F5RI16); Methyloversatilis universalis, Methyloversatilis universalis FAM5 [Boldareva-Nuianzina 2013]
- acsF (I0HUK7); Rubrivivax gelatinosus, Rubrivivax gelatinosus IL144 [Boldareva-Nuianzina 2013]
- acsF (K2PJ79); Agrobacterium albertimagni, Agrobacterium albertimagni AOL15 [Boldareva-Nuianzina 2013]
- acsF (P0DJN9); Rubrivivax gelatinosus [Chen 2021]
- acsF (P0DJN9) (purple bacterium); Rubrivivax gelatinosus [Liu 2008]
- acsF (Q16DS9); Roseobacter denitrificans [Boldareva-Nuianzina 2013]
- acsF1 (P72584); Synechocystis sp. PCC 6803 [Hollingshead 2016]
- CRD1 (Q5EFU4) (barley); Hordeum vulgare [Liu 2008]
- CRD1 (Q5EFU4) (cv. Bonus); Hordeum vulgare [Stuart 2020]
- CRD1 (Q5EFU4) (gene xantha-I; cv. Bonus, the aerobic cyclase is composed of three gene products, a soluble protein, a membrane-bound component encoded by xantha-l, and another membrane-bound component encoded by viridis-k); Hordeum vulgare [Rzeznicka 2005]
- CRD1 (Q9M591); Arabidopsis thaliana [Liu 2008, Schlicke 2014]
- CRD1 (Q9M591) (chl27-t knock-down mutant); Arabidopsis thaliana [Bang 2008]
- CTH1 (Q9AR22), CRD1 (Q9LD46) (CTH1 (Q9AR22): green alga; CRD1 (Q9LD46): green alga); Chlamydomonas reinhardtii [Liu 2008]
- E0MPX4; Ahrensia sp. R2A130 [Boldareva-Nuianzina 2013]
- F3LQD6; Rubrivivax benzoatilyticus, Rubrivivax benzoatilyticus JA2 [Boldareva-Nuianzina 2013]
- H3NRI3; gamma proteobacterium HIMB55 [Boldareva-Nuianzina 2013]
- Os01g0279100 (Q9SDJ2); Oryza sativa Japonica Group [Wang 2017]
- PNIL 34 (Q40093) (first MPEC gene identification in cDNA library (PNZIP)); Ipomoea nil [Liu 2008]
- Q28W44; Jannaschia sp. CCS1 [Boldareva-Nuianzina 2013]
- Q7XJI1; Trifolium repens [Liu 2008]
- Q7XJI2; Brassica napus [Liu 2008]
- Q7XJI4; Salix babylonica [Liu 2008]
- Q7XJI5 (spinach); Spinacia oleracea [Liu 2008]
- Q7XJI6 (wheat); Triticum aestivum [Liu 2008]
- YSL1 (Q9FTU1) (cvs. Nipponbare or Minghui 63); Oryza sativa Japonica Group [Li 2019]

Reaction and mechanism:
- magnesium-protoporphyrin IX 13-monomethyl ester + 3 NADPH + 3 H+ + 3 O2 = 3,8-divinyl protochlorophyllide a + 3 NADP+ + 5 H2O (mass spectrometry identified 131-hydroxy-MgPME and 131-keto-MgPME are intermediates in the formation of the isocyclic ring, revealing the reaction chemistry that converts porphyrins to chlorins. Reaction mechanism, identification of proposed reaction intermediates in the progress of the reaction by mass spectrometry, overview); Rubrivivax gelatinosus [Chen 2021]
- magnesium-protoporphyrin IX 13-monomethyl ester + 3 NADPH + 3 H+ + 3 O2 = 3,8-divinyl protochlorophyllide a + 3 NADP+ + 5 H2O (overall reaction, reaction mechanism of the aerobic cyclase reaction, overview. The cyclase reaction is a six-electron redox reaction suggested to proceed via beta-hydroxy and beta-keto intermediates. The electrons are provided by Fd. NADPH can be used as the source of electrons transferred to ferredoxin (Fd) via ferredoxin-NADPH oxidoreductase (FNR). In green tissue, Fd can also be reduced by photosystem I); Hordeum vulgare [Stuart 2020]

Natural substrates and products:
- the enzyme converts Mg-protoporphyrin IX monomethyl ester into protochlorophylide, a reaction of the bacteriochlorophyll biosynthetic pathway; Rhodospirillum rubrum [Gray 2007]
- the enzyme is involved in the chlorophyll biosynthetic pathway, the chlorophyll biosynthetic intermediates Mg-protoporphyrin IX and Mg-protoporphyrin IX monomethyl ester are used as a signal molecules in the chloroplast-to-nucleus signal transduction for regulation of nucleus-located Lhc genes encoding chlorophyll a/b binding proteins of the light-harvesting complex; Hordeum vulgare [Gadjieva 2005]
- 131-hydroxy-magnesium-protoporphyrin IX 13-monomethyl ester + NADPH + O2 -> 131-oxo-magnesium-protoporphyrin IX 13-monomethyl ester + NADP+ + H2O; Chlamydomonas reinhardtii, Synechocystis sp., Hordeum vulgare [Bollivar 1996, Gadjieva 2005]
- 131-oxo-magnesium-protoporphyrin IX 13-monomethyl ester + NADPH + H+ + O2 -> divinylprotochlorophyllide + NADP+ + 2 H2O; Chlamydomonas reinhardtii, Synechocystis sp., Hordeum vulgare [Bollivar 1996, Gadjieva 2005]
- additional information; comment, then products: transformation of the side chain of magnesium protoporphyrin IX monomethyl ester cyclase (MgPMe) (not stated); Tripidium arundinaceum [Lakshmi 2014]
- magnesium-protoporphyrin IX 13-monomethyl ester + 3 NADPH + 3 H+ + 3 O2 -> 3,8-divinyl protochlorophyllide a + 3 NADP+ + 5 H2O; Synechocystis sp. PCC 6803, Arabidopsis thaliana, Oryza sativa, Oryza sativa Japonica Group [Hollingshead 2016, Schlicke 2014, Kong 2016, Wang 2017, Sheng 2017]
- magnesium-protoporphyrin IX 13-monomethyl ester + 3 NADPH + 3 H+ + 3 O2 -> 3,8-divinyl protochlorophyllide a + 3 NADP+ + 5 H2O (overall reaction); Rubrivivax gelatinosus, Oryza sativa Japonica Group, Hordeum vulgare [Chen 2021, Li 2019, Stuart 2020]
- magnesium-protoporphyrin IX 13-monomethyl ester + NADPH + H+ + O2 -> 131-hydroxy-magnesium-protoporphyrin IX 13-monomethyl ester + NADP+ + H2O; Chlamydomonas reinhardtii, Synechocystis sp., Cucumis sativus, Hordeum vulgare [Bollivar 1996, Walker 1991, Wong 1984, Fuesler 1984, Gadjieva 2005, Hollingshead 2012]
- magnesium-protoporphyrin IX 13-monomethyl ester + NADPH + H+ + O2 => magnesium-protochlorophyllide + NADP+ + H2O (the enzyme is involved in the chlorophyll biosynthesis); Hordeum vulgare [Rzeznicka 2005]
- magnesium-protoporphyrin IX monomethyl ester + NADPH + H+ + O2 -> protochlorophyllide a + NADP+ + H2O; Arabidopsis thaliana [Bang 2008]
- magnesium-protoporphyrin IX monomethyl ester + NADPH + H+ + O2 -> protochlorophyllide a + NADP+ + H2O (product: intermediates are 6-beta-hydroxy analogue and 6-beta-oxo analogue of protochlorophyllide a); Nicotiana tabacum, Cucumis sativus, Oryza sativa, Hordeum vulgare, Rosa davurica, Salix babylonica, Spinacia oleracea, Triticum aestivum, Trifolium repens, Arabidopsis thaliana, Chlamydomonas reinhardtii, Rubrivivax gelatinosus, Ipomoea nil, Brassica napus [Liu 2008]
- magnesium-protoporphyrin IX monomethyl ester + NADPH + O2 -> magnesium-divinyl-protochlorophyllide + NADP+ + H2O; Cereibacter sphaeroides, Rhodopseudomonas palustris, Bradyrhizobium sp., Rhodomicrobium vannielii, Sphingomonas sp., Methylobacterium sp., Roseovarius sp., Methylocella silvestris, Methylobacterium radiotolerans, Methylorubrum extorquens, Dinoroseobacter shibae, Jannaschia sp. CCS1, Yoonia vestfoldensis, Roseobacter denitrificans, Roseobacter litoralis, Roseobacter sp., Rhodobacter sp., Erythrobacter sp., gamma proteobacterium HIMB55, Citromicrobium bathyomarinum, Brevundimonas subvibrioides, Rubrivivax gelatinosus, Rubrivivax benzoatilyticus, Methyloversatilis universalis, Limnohabitans sp., Congregibacter litoralis, gammaproteobacteria, Acidiphilium multivorum, Rhodospirillum centenum, Methylorubrum populi, Ahrensia sp. R2A130, Agrobacterium albertimagni, Hoeflea phototrophica, Roseibium alexandrii, Agrobacterium albertimagni AOL15, Bradyrhizobium sp. ORS278, Methyloversatilis universalis FAM5, Methylorubrum populi BJ001, Bradyrhizobium sp. BTAi1, Methylorubrum extorquens ATCC 14718 / DSM 1338 / JCM 2805 / NCIMB 9133 / AM1, gammaproteobacteria NOR5-3, Yoonia vestfoldensis SKA53, Rubrivivax benzoatilyticus JA2, Rubrivivax gelatinosus IL144, Acidiphilium multivorum AIU301, Dinoroseobacter shibae DFL 12, Roseobacter sp. AzwK-3b, Brevundimonas subvibrioides ATCC 15264, Methylocella silvestris BL2, Roseovarius sp. TM1035, Citromicrobium bathyomarinum JL354, Roseibium alexandrii DFL-11, gammaproteobacteria NOR51-B, Hoeflea phototrophica DFL-43, Roseobacter litoralis Och 149c, gammaproteobacteria HTCC2080, Limnohabitans sp. Rim28, Congregibacter litoralis KT71, Limnohabitans sp. Rim47, Erythrobacter sp. NAP1, Rhodomicrobium vannielii ATCC 17100, Methylobacterium sp. 4-46, Roseovarius sp. 217, Roseobacter sp. CCS2 [Boldareva-Nuianzina 2013]
- magnesium-protoporphyrin monomethyl ester + NADPH + H+ + O2 -> magnesium-divinyl-protochlorophyllide a + NADP+ + H2O (bacteria are grown under anaerobic (dark green culture color) or semiaerobic (orange-red culture color) conditions and express the enzyme genes under both conditions to similar levels, though the enzyme is normally working under aerobic conditions); Chloroflexus aurantiacus, Chloroflexus aurantiacus J-10-fl [Tang 2009]
- Mg-protoporphyrin IX monomethyl ester + O2 + NADPH + H+ -> Mg-protochlorophyllide + NADP+ + H2O (disruption of the bchE gene leads to accumulation of Mg-protoporphyrin IX monomethyl ester and the divinyl form of Mg-protoporphyrin IX monomethyl ester); Rhodobacter capsulatus [Gough 2007]

Substrates and products:
- AcsF and BchE perform incorporation of an oxygen atom from molecular oxygen and water into the C-13 position of Mg-protoporphyrin IX monomethylester, respectively. ChlAI is the sole MPE cyclase system under aerobic conditions and the induced ChlAII operates together with ChlAI under micro-oxic conditions; Synechocystis sp. PCC 6803 [Minamizaki 2008]
- in vitro cyclase activity is obtained with recombinant XanL in combination with ferredoxin (Fd) and ferredoxin-NADPH oxidoreductase (FNR). Fd and FNR are plastid-localized redox components. Enzymatic assays combining spinach Fd and FNR with XanL[coYcf54] show high activity; Hordeum vulgare [Stuart 2020]
- overview: tetrapyrrole with substituents at various positions; Cucumis sativus [Walker 1988, Wong 1984]
- the enzyme converts Mg-protoporphyrin IX monomethyl ester into protochlorophylide; Rhodospirillum rubrum [Gray 2007]
- magnesium-mesoporphyrin IX + NADPH + O2 -> diethyl protochlorophyllide + NADP+ + H2O; Synechocystis sp. [Bollivar 1996]
- magnesium-protoporphyrin IX + NADPH + O2 -> ? + NADP+ + H2O; Cucumis sativus [Walker 1991, Wong 1984]
- magnesium-protoporphyrin IX 13-monomethyl ester + NADPH + H+ + O2 => magnesium-protochlorophyllide + NADP+ + H2O; Hordeum vulgare [Rzeznicka 2005]
- Mg-protoporphyrin IX monomethyl ester + O2 + NADPH + H+ -> Mg-protochlorophyllide + NADP+ + H2O; Rhodobacter capsulatus [Gough 2007]
- transformation of the side chain of magnesium protoporphyrin IX monomethyl ester cyclase (MgPMe); products: (not stated); Tripidium arundinaceum [Lakshmi 2014]

Cofactors:
- Ferredoxin; Rubrivivax gelatinosus [Chen 2021]
- Ferredoxin (the MPE cyclase is a ferredoxin-dependent enzyme); Hordeum vulgare [Stuart 2020]
- heme (high probability for binuclear iron motif is proposed by sequence alignment, and a significant iron amount in the chlorosome fraction cannot be assigned to other chlorosome proteins); Chloroflexus aurantiacus [Tang 2009]
- NADH; Cucumis sativus [Wong 1984]
- NADPH; Cucumis sativus, Hordeum vulgare, Rhodobacter capsulatus, Nicotiana tabacum, Oryza sativa, Rosa davurica, Salix babylonica, Spinacia oleracea, Triticum aestivum, Trifolium repens, Arabidopsis thaliana, Chlamydomonas reinhardtii, Rubrivivax gelatinosus, Ipomoea nil, Brassica napus, Oryza sativa Japonica Group [Walker 1988, Whyte 1993, Gadjieva 2005, Rzeznicka 2005, Gough 2007, Liu 2008, Schlicke 2014, Kong 2016, Wang 2017, Sheng 2017, Chen 2021, Li 2019, Stuart 2020]
- NADPH (more effective than NADH below 2 mM, equally effective at 10 mM); Cucumis sativus [Wong 1984]
- NADPH (requirement); Chlamydomonas reinhardtii, Synechocystis sp. [Bollivar 1996]

Metals and ions:
- Fe2+ (required); Oryza sativa Japonica Group [Li 2019]
- Fe2+ (required, presence of a diiron cluster in AcsF); Rubrivivax gelatinosus [Chen 2021]
- Fe2+ (required, the aerobic cyclase belongs to the family of diiron carboxylate-bridged proteins characterized by the iron-binding motif E-Xn-E-X-X-H-Xn-E-Xn-E-X-X-H); Hordeum vulgare [Stuart 2020]
- Fe2+ (requirement); Chlamydomonas reinhardtii, Synechocystis sp. [Bollivar 1996]
- Fe2+ a ferritin-like, diiron-carboxylate protein, ion ions have a catalytic function in the enzyme; Tripidium arundinaceum [Lakshmi 2014]
- FeSO4 (when added with 1,10-phenanthroline); Synechocystis sp. [Bollivar 1996]
- Mg2+ (required); Hordeum vulgare, Synechocystis sp. PCC 6803, Rhodobacter capsulatus [Gadjieva 2005, Rzeznicka 2005, Minamizaki 2008, Gough 2007, Stuart 2020]

Activators (+):
- ascorbate (prevents degradation of tetrapyrroles by reactive oxygen species); Chlamydomonas reinhardtii, Synechocystis sp. [Bollivar 1996]
- ATP (requirement for reconstituted system); Cucumis sativus [Wong 1984]
- catalase (prevents degradation of tetrapyrroles by reactive oxygen species); Chlamydomonas reinhardtii, Synechocystis sp. [Bollivar 1996]
- isoascorbate (prevents degradation of tetrapyrroles by reactive oxygen species); Chlamydomonas reinhardtii, Synechocystis sp. [Bollivar 1996]
- S-adenosyl-L-methionine; Cucumis sativus [Whyte 1993]
- S-adenosyl-L-methionine (1 mM, absolute requirement when magnesium-protoporphyrin IX is used as substrate); Cucumis sativus [Wong 1984]
- XanL (required by the enzyme, found associated with the membrane and protein Ycf54); Hordeum vulgare [Bollivar 2014]
- Ycf54 (essential for cyclase activity and/or stability forming a complex with other oxidative cyclase components Sll1214 and Sll1874); Synechocystis sp. [Hollingshead 2012]
- Ycf54 (identified based upon strong association of Ycf54 with XanL. Active Ycf54 is membrane localized. The conserved chloroplast polypeptide Ycf54 is involved in the MPEC-enzyme catalyzed reaction. Sequencing, recombinant expression as His-tagged protein, and purification, UniProt ID F2D891); Hordeum vulgare [Bollivar 2014]
- Ycf54 protein (the Ycf54 protein forms a complex with the component of the oxidative cyclase, Sll1214 (CycI, gene slr1780). Partial inactivation of the ycf54 gene leads to Chl deficiency in cyanobacteria and plants, and the complete deletion of the ycf54 gene in the cyanobacterium Synechocystis 6803 results accumulation of huge concentrations of the cyclase substrate MgPME together with 3-formyl MgPME, in the DELTAycf54 strain. The Ycf54 protein is important, but not essential, for activity of the oxidative cyclase); Synechocystis sp. PCC 6803 [Hollingshead 2016]

Inhibitors (-):
- assays performed with barley extract are inhibited by antibodies raised against ferredoxin and ferredoxin-NADPH oxidoreductase (FNR); Hordeum vulgare [Stuart 2020]
- 1,10-phenanthroline (chelation of Fe2+); Chlamydomonas reinhardtii, Synechocystis sp. [Bollivar 1996]
- 2,2'-bipyridyl (chelation of Fe2+); Chlamydomonas reinhardtii [Bollivar 1996]
- 2-mercaptoethanol (24% inhibition at 1 mM); Cucumis sativus [Wong 1985]
- 4-chloromercuribenzene sulfonate (50% inhibition at 0.6 mM, 75% inhibition at 1.5 mM); Cucumis sativus [Fuesler 1984]
- 4-chloromercuribenzene sulfonate (partial inhibition of intact chloroplasts at 2.5 mM); Chlamydomonas reinhardtii [Bollivar 1996]
- 4-chloromercuribenzoate (complete inhibition at 0.4 mM); Cucumis sativus [Fuesler 1984]
- amitrole (0.1 and 1 mM); Cucumis sativus [Whyte 1993]
- benzoquinone; Cucumis sativus [Whyte 1993]
- CN- (inhibition of reconstituted system); Cucumis sativus [Whyte 1993]
- CN- (iron chelator strongly inhibits enzyme in reconstituted in vitro assay but not or only slightly in intact chloroplast systems with membrane-bound haemoprotein); Cucumis sativus [Liu 2008]
- dithiothreitol (50% inhibition at 1 mM); Cucumis sativus [Wong 1985]
- EDTA (chelation of Fe3+); Chlamydomonas reinhardtii [Bollivar 1996]
- FeSO4; Chlamydomonas reinhardtii [Bollivar 1996]
- imazalil (0.1 mM); Cucumis sativus [Whyte 1993]
- methyl viologen (at micromolar concentrations); Cucumis sativus [Wong 1984]
- methylene blue (0.02 mM); Cucumis sativus [Walker 1988, Whyte 1993]
- methylene blue (at micromolar concentrations); Cucumis sativus [Wong 1984]
- methylene blue (complete inhibition at 0.02 mM, can be partially reversed by NADPH); Cucumis sativus [Wong 1985]
- N-ethylmaleimide (90% inhibition at 5 mM); Cucumis sativus [Wong 1985]
- N3- (inhibition of reconstituted system); Cucumis sativus [Whyte 1993]
- N3- (iron chelator strongly inhibits enzyme in reconstituted in vitro assay but not or only slightly in intact chloroplast systems with membrane-bound haemoprotein); Cucumis sativus [Liu 2008]
- phenazine methosulfate (at micromolar concentrations); Cucumis sativus [Wong 1984]
- quinol; Cucumis sativus [Whyte 1993]

KM:
- steady-state kinetics. The dependence of the initial rate on MgPME followed Michaelis-Menten kinetics, a sigmoidal relationship is found between the initial rate and the NADPH concentration so the Hill equation is used to fit the kinetic data; Rubrivivax gelatinosus [Chen 2021]
- 0.0073 mM for magnesium-protoporphyrin IX 13-monomethyl ester (Michaelis-Menten kinetics, recombinant enzyme, pH 7.7, 30°C); Rubrivivax gelatinosus [Chen 2021]
- 0.16 mM for magnesium-protoporphyrin IX 13-monomethyl ester (sigmoidal kinetics, recombinant enzyme, pH 7.7, 30°C); Rubrivivax gelatinosus [Chen 2021]

kcat:
- 0.0151 s-1 for magnesium-protoporphyrin IX 13-monomethyl ester (Michaelis-Menten kinetics, recombinant enzyme, pH 7.7, 30°C); Rubrivivax gelatinosus [Chen 2021]
- 0.0177 s-1 for magnesium-protoporphyrin IX 13-monomethyl ester (sigmoidal kinetics, recombinant enzyme, pH 7.7, 30°C); Rubrivivax gelatinosus [Chen 2021]

kcat/KM:
- 0.111 mM-1 s-1 for magnesium-protoporphyrin IX 13-monomethyl ester (sigmoidal kinetics, recombinant enzyme, pH 7.7, 30°C); Rubrivivax gelatinosus [Chen 2021]
- 2.069 mM-1 s-1 for magnesium-protoporphyrin IX 13-monomethyl ester (Michaelis-Menten kinetics, recombinant enzyme, pH 7.7, 30°C); Rubrivivax gelatinosus [Chen 2021]

Specific activity:
- 0.0000085 µmol/min/mg (average wild-type activity in chloroplasts); Hordeum vulgare [Rzeznicka 2005]

Function:
- protein YGL8 has the dual functions in chlorophyll biosynthesis: one as a catalytic subunit of MgPME cyclase, the other as a core component of FLU-YGL8-LCAA-POR complex in chlorophyll biosynthesis, physical interaction between YGL8 and a rice chloroplast protein, low chlorophyll accumulation A (OsLCAA). YGL8 also interacts with the other two rice chloroplast proteins, viz. fluorescent (OsFLU1) and NADPH:protochlorophyllide oxidoreductase (OsPORB); Oryza sativa [Kong 2016]
- evolution (phylogeny of the YL-1 protein family, overview); Oryza sativa [Sheng 2017]
- evolution (the process for the formation of the unique isocyclic fifth ring of chlorophyll involves the conversion of Mg-protoporphyrin IX monomethyl ester (MgPME) to 3,8-divinyl protochlorophyllide a (DV PChlide a), and it requires incorporation of an oxygen atom, sourced from either water or O2, indicating the existence of two mechanistically different MgPME cyclases. Most anoxygenic phototrophic bacteria utilise an O2-sensitive radical SAM enzyme containing [4Fe-4S] and cobalamin cofactors to catalyse the reaction, while oxygenic phototrophs including cyanobacteria, algae and plants, as well as some purple bacteria, adopt an O2-dependent cyclase for the reaction. Mg-protoporphyrin IX monomethyl ester (MgPME) cyclase catalyses the formation of the isocyclic ring, the hallmark of chlorins and bacteriochlorins, producing protochlorophyllide a and contributing significantly to the absorption properties of chlorophylls and bacteriochlorophylls. Three classes of O2-dependent cyclase have been identified, all with a catalytic subunit AcsF, a putative diiron protein, but they differ in the requirement for an auxiliary subunit, either Ycf54 for the enzyme found in oxygenic phototrophs, or BciE for the alphaproteobacterial enzyme); Rubrivivax gelatinosus [Chen 2021]
- evolution (two distinct enzymes have been identified that catalyze the cyclase reaction, originally distinguished by the source of the incorporated oxygen. The enzyme that catalyzes the cyclase reaction in the absence of molecular oxygen (anaerobic) derives the oxygen from water and is encoded by bchE in facultative photosynthetic bacteria like Rhodobacter sphaeroides. The anaerobic enzyme functions as a hydratase, whereas the aerobic cyclase is an oxygenase. The aerobic cyclase belongs to the family of diiron carboxylate-bridged proteins characterized by the iron-binding motif E-Xn-E-X-X-H-Xn-E-Xn-E-X-X-H. The cyclase activity requires both additional soluble and membrane-bound fractions); Hordeum vulgare [Stuart 2020]
- evolution the enzyme belongs to the ferritin-like, diiron-carboxylate protein family; Tripidium arundinaceum [Lakshmi 2014]
- malfunction (Cth1 accumulates in copper-sufficient, oxygenated cells); Chlamydomonas reinhardtii [Liu 2008]
- malfunction (Hordeum vulgare mutants viridis-k, light green 3, light green 4 and zebra stripe 2 are not deficient in Ycf54. Both xanthan-l and viridis-k membranes are unable to support MPEC activity when combined with wild-type soluble fraction); Hordeum vulgare [Bollivar 2014]
- malfunction (Oryza sativa yellow-green leaf 8 (ygl8) mutant exhibits a chlorosis phenotype with abnormal chloroplast development in young leaves. During the development of leaves, the chlorotic plants turn green accompanied by restorations in chlorophyll content and chloroplast ultrastructure, expression levels of some nuclear genes associated with Chl biosynthesis are affected in both the ygl8 mutant and YGL8 RNA interference lines. YGL8 expression demonstrates no differences between the wild-type and ygl8 mutant plants, but the mutant shows increase of Proto IX and MgP/MgPME expression, accompanied with the decrease of protochlorophyllide. Phenotype, overview); Oryza sativa [Kong 2016]
- malfunction (a Chl27-antisense Arabidopsis mutant accumulates the cyclase substrate magnesium-protoporphyrin IX monomethyl ester and does not produce protochlorophyllide a); Arabidopsis thaliana [Liu 2008]
- malfunction (a Rubrivivax gelatinosus strain with disrupted acsF gene cannot synthesize bacteriochlorophyll under oxygenated conditions but accumulates the substrate magnesium-protoporphyrin IX monomethyl ester, in contrast, under low-oxygene conditions the phenotype is similar to the wild-type, an alternative pathway for the reaction exists vie the bchE genes); Rubrivivax gelatinosus [Liu 2008]
- malfunction (chlorophyll biosynthesis upstream genes are highly expressed in the yl-1 mutant, while downstream genes are compromised, indicating that enzyme MPEC plays a pivotal role in the chlorophyll biosynthesis. The yl-1 mutant shows a yellow leaf and panicle phenotype with reduced chlorophyll accumulation through the whole growth phases. Mutant yl-1 exhibits the temperature-independent yellow leaf phenotype, it presents abnormal chloroplast development and attenuated photosynthetic efficiency. The mutant yl-1 affects mRNA accumulation levels of Chl biosynthesis process); Oryza sativa [Sheng 2017]
- malfunction (crd1 strains fail to accumulate photosystem 1 (PS 1) and light-harvesting complex 1 (LHC 1) during hypoxia or copper deficiency, and have reduced amounts of LHC 2, Crd1 abundance is increased in copper or oxygen deficient cells); Chlamydomonas reinhardtii [Liu 2008]
- malfunction (decreased CHL27 transcript levels result in a substantial reduction of activity of MgPME cyclase and MgP monomethylester accumulation, in comparison to dexamethasone-treated wild-type seedlings); Arabidopsis thaliana [Schlicke 2014]
- malfunction (deficiency of the LCAA subunit affects Ala synthesis and the accumulation of proteins in tetrapyrrole biosynthesis); Nicotiana tabacum [Albus 2012]
- malfunction (mutation of in enzyme MPEC causes the pale-green leaf mutant phenotype of mutant m167 with yellow-green leaves across the whole lifespan. Chlorophyll content decreases by 43-51% and the granal stacks of chloroplasts becomes thinner in m167. Chlorophyll fluorescence parameters, including Fv/Fm (the maximum quantum efficiency of PSII) and quantum yield of PSII (Y(II)), are lower in m167 than those in wild-type plants, and photosynthesis rate decreases by 40% in leaves of m167 mutant compared with wild-type plants, which leads to yield reduction in m167); Oryza sativa Japonica Group [Wang 2017]
- malfunction (the Arabidopsis chl27-t knock-down mutant has a T-DNA insertion within the promoter region reducing mRNA levels dramatically, growth is slowed down and plants look pale due to chloroplast development defects (unstacking of thylakoid membranes), chlorophyll fluorescence analysis shows a low photosynthetic activity, numerous nuclear genes involved in pigment biosynthesis, photosynthesis (light-harvesting complex I and II, photo system I and II), for iron acquisition, carbon fixation, cold acclimation, and for electron carriers are repressed, stress and detoxifying related gene expression is affected most prominently, more than 600 genes are repressed, a similar number of genes are induced); Arabidopsis thaliana [Bang 2008]

References:
[Bollivar 1996] Bollivar, D.W.; Beale, S.I. The chlorophyll biosynthetic enzyme Mg-protoporphyrin IX monomethyl ester (oxidative) cyclase. Characterization and partial purification from Chlamydomonas reinhardtii and Synechocystis sp. PCC 6803 (1996), Plant Physiol., 112, 105-114.
[Walker 1991] Walker, C.J.; Castelfranco, P.A.; Whyte, B.J. Synthesis of divinyl protochlorophyllide. Enzymological properties of the magnesium-protoporphyrin IX monomethyl ester oxidative cyclase system (1991), Biochem. J., 276, 691-697.
[Walker 1988] Walker, C.J.; Mansfield, K.E.; Rezzano, I.N.; Hanamoto, C.M.; Smith, K.M.; Castelfranco, P.A. The magnesium-protoporphyrin IX (oxidative) cyclase system. Studies on the mechanism and specificity of the reaction sequence (1988), Biochem. J., 255, 685-692.
[Whyte 1993] Whyte, B.J.; Castelfranco, P.A. Further observations on the magnesium-protoporphyrin IX monomethyl ester (oxidative) cyclase system (1993), Biochem. J., 290, 355-359.
[Wong 1984] Wong, Y.S.; Castelfranco, P.A. Resolution and reconstitution of magnesium-protoporphyrin IX monomethyl ester (oxidative) cyclase, the enzyme system responsible for the formation of the chlorophyll isocyclic ring (1984), Plant Physiol., 75, 658-661.
[Fuesler 1984] Fuesler, T.P.; Wong, Y.S.; Castelfranco, P.A. Localization of magnesium-chelatase and magnesium-protoporphyrin IX monomethyl ester (oxidative) cyclase activities within isolated, developing cucumber chloroplasts (1984), Plant Physiol., 75, 662-664.
[Wong 1985] Wong, Y.S.; Castelfranco, P.A. Properties of the magnesium-protoporphyrin IX monomethyl ester (oxidative) cyclase system (1985), Plant Physiol., 79, 730-733.
[Gadjieva 2005] Gadjieva, R.; Axelsson, E.; Olsson, U.; Hansson, M. Analysis of gun phenotype in barley magnesium chelatase and Mg-protoporphyrin IX monomethyl ester cyclase mutants (2005), Plant Physiol. Biochem., 43, 901-908.
[Rzeznicka 2005] Rzeznicka, K.; Walker, C.J.; Westergren, T.; Kannangara, C.G.; von Wettstein, D.; Merchant, S.; Gough, S.P.; Hansson, M. Xantha-l encodes a membrane subunit of the aerobic Mg-protoporphyrin IX monomethyl ester cyclase involved in chlorophyll biosynthesis (2005), Proc. Natl. Acad. Sci. USA, 102, 5886-5891.
[Minamizaki 2008] Minamizaki, K.; Mizoguchi, T.; Goto, T.; Tamiaki, H.; Fujita, Y. Identification of two homologous genes, chlAI and chlAII, that are differentially involved in isocyclic ring formation of chlorophyll a in the Cyanobacterium Synechocystis sp. PCC 6803 (2008), J. Biol. Chem., 283, 2684-2692.
[Gough 2007] Gough, S.P.; Rzeznicka, K.; Peterson Wulff, R.; Francisco, J.d.; Hansson, A.; Jensen, P.E.; Hansson, M. A new method for isolating physiologically active Mg-protoporphyrin monomethyl ester, the substrate of the cyclase enzyme of the chlorophyll biosynthetic pathway (2007), Plant Physiol. Biochem., 45, 932-936.
[Gray 2007] Gray, M.J.; Escalante-Semerena, J.C. Single-enzyme conversion of FMNH2 to 5,6-dimethylbenzimidazole, the lower ligand of B12 (2007), Proc. Natl. Acad. Sci. USA, 104, 2921-2926.
[Tang 2009] Tang, K.H.; Wen, J.; Li, X.; Blankenship, R.E. Role of the AcsF protein in Chloroflexus aurantiacus (2009), J. Bacteriol., 191, 3580-3587.
[Liu 2008] Liu, H.; Zheng, C. MPEC: An important gene in the chlorophyll biosynthesis pathway in photosynthetic organisms (2008), Photosynthetica, 46, 321-328.
[Bang 2008] Bang, W.Y.; Jeong, I.S.; Kim, D.W.; Im, C.H.; Ji, C.; Hwang, S.M.; Kim, S.W.; Son, Y.S.; Jeong, J.; Shiina, T.; Bahk, J.D. Role of Arabidopsis CHL27 protein for photosynthesis, chloroplast development and gene expression profiling (2008), Plant Cell Physiol., 49, 1350-1363.
[Boldareva-Nuianzina 2013] Boldareva-Nuianzina, E.N.; Blahova, Z.; Sobotka, R.; Koblizek, M. Distribution and origin of oxygen-dependent and oxygen-independent forms of Mg-protoporphyrin monomethylester cyclase among phototrophic proteobacteria (2013), Appl. Environ. Microbiol., 79, 2596-2604.
[Hollingshead 2012] Hollingshead, S.; Kopeca, J.; Jackson, P.; Canniffe, D.; Davison, P.; Dickman, M.; Sobotkas, R.; Hunter, C. Conserved chloroplast open-reading frame ycf54 is required for activity of the magnesium protoporphyrin monomethylester oxidative cyclase in Synechocystis PCC 6803 (2012), J. Biol. Chem., 287, 27823-27833.
[Albus 2012] Albus, C.A.; Salinas, A.; Czarnecki, O.; Kahlau, S.; Rothbart, M.; Thiele, W.; Lein, W.; Bock, R.; Grimm, B.; Schoettler, M.A. LCAA, a novel factor required for magnesium protoporphyrin monomethylester cyclase accumulation and feedback control of aminolevulinic acid biosynthesis in tobacco (2012), Plant Physiol., 160, 1923-1939.
[Lakshmi 2014] Lakshmi, K.; Suresha, G. Molecular cloning and sequence analysis of novel aerobic cyclase system, Fe-containing subunit (ACSF) coding gene from Erianthus arundinaceus (2014), Ann. Biol., 30, 15-20 .
[Bollivar 2014] Bollivar, D.; Braumann, I.; Berendt, K.; Gough, S.P.; Hansson, M. The Ycf54 protein is part of the membrane component of Mg-protoporphyrin IX monomethyl ester cyclase from barley (Hordeum vulgare L.) (2014), FEBS J., 281, 2377-2386 .
[Hollingshead 2016] Hollingshead, S.; Kopecna¡, J.; Armstrong, D.; Bucinska, L.; Jackson, P.; Chen, G.; Dickman, M.; Williamson, M.; Sobotka, R.; Hunter, C. Synthesis of chlorophyll-binding proteins in a fully segregated DELTAycf54 strain of the cyanobacterium Synechocystis PCC 6803 (2016), Front. Plant Sci., 7, 292 .
[Schlicke 2014] Schlicke, H.; Hartwig, A.S.; Firtzlaff, V.; Richter, A.S.; Glaesser, C.; Maier, K.; Finkemeier, I.; Grimm, B. Induced deactivation of genes encoding chlorophyll biosynthesis enzymes disentangles tetrapyrrole-mediated retrograde signaling (2014), Mol. Plant, 7, 1211-1227 .
[Yang 2015] Yang, L.; Lou, Y.; Peng, Z.; Zhao, H.; Sun, H.; Gao, Z. Molecular characterization and primary functional analysis of PeMPEC, a magnesium-protoporphyrin IX monomethyl ester cyclase gene of bamboo (Phyllostachys edulis) (2015), Plant Cell Rep., 34, 2001-2011 .
[Kong 2016] Kong, W.; Yu, X.; Chen, H.; Liu, L.; Xiao, Y.; Wang, Y.; Wang, C.; Lin, Y.; Yu, Y.; Wang, C.; Jiang, L.; Zhai, H.; Zhao, Z.; Wan, J. The catalytic subunit of magnesium-protoporphyrin IX monomethyl ester cyclase forms a chloroplast complex to regulate chlorophyll biosynthesis in rice (2016), Plant Mol. Biol., 92, 177-191 .
[Wang 2017] Wang, X.; Huang, R.; Quan, R. Mutation in Mg-protoporphyrin IX monomethyl ester cyclase decreases photosynthesis capacity in Rice (2017), PLoS ONE, 12, e0171118 .
[Sheng 2017] Sheng, Z.; Lv, Y.; Li, W.; Luo, R.; Wei, X.; Xie, L.; Jiao, G.; Shao, G.; Wang, J.; Tang, S.; Hu, P. Yellow-Leaf 1 encodes a magnesium-protoporphyrin IX monomethyl ester cyclase, involved in chlorophyll biosynthesis in rice (Oryza sativa L.) (2017), PLoS ONE, 12, e0177989 .
[Chen 2021] Chen, G.E.; Adams, N.B.P.; Jackson, P.J.; Dickman, M.J.; Hunter, C.N. How the O2-dependent Mg-protoporphyrin monomethyl ester cyclase forms the fifth ring of chlorophylls (2021), Nat. plants, 7, 365-375 .
[Li 2019] Li, C.; Ma, F.; Jiao, R.; Chen, C.; Wang, Q.; Xiao, F.; Sun, C.; Deng, X.; Dong, C.; Wang, P. Mutation in Mg-protoporphyrin IX monomethyl ester cyclase causes yellow and spotted leaf phenotype in rice (2019), Plant Mol. Biol. Rep., 37, 253-264 .
[Stuart 2020] Stuart, D.; Sandstroem, M.; Youssef, H.M.; Zakhrabekova, S.; Jensen, P.E.; Bollivar, D.W.; Hansson, M. Aerobic barley Mg-protoporphyrin IX monomethyl ester cyclase is powered by electrons from ferredoxin (2020), Plants (Basel), 9, 1157 .